Methyl 5-hydroxy-2-benzimidazole carbamate
KEGG compound C10902

[Properties]
  Formula: C9H9N3O3
  Exact mass: 207.0644
  Mol weight: 207.1861

[Cross-references]
  CAS: 22769-68-2
  PubChem: 13085
  ChEBI: 6852
  NIKKAJI: J576.782B
